MNXR174322: glycoprotein endo-alpha-1,2-mannosidase

Reaction: Glc-Man9-GlcNAcs + H2O = alpha-D-glucosyl-(1->3)-alpha-D-mannose + Glc-Man8-GlcNAcs
Not balanced or not checked.
Compounds:
- Glc-Man9-GlcNAcs (MNXM18069; seedM:cpd27153), C80H133N4O62*2, charge 1, SMILES [*][NH2+]C(CC(=O)NC1O[C@H](CO)[C@@H](O[C@@H]2O[C@H](CO)[C@@H](O[C@@H]3O[C@H](CO[C@H]4O[C@H](CO[C@H]5O[C@H](CO)[C@@H](O)[C@H](O)[C@@H]5O[C@H]5O[C@H](CO)[C@@H](O)[C@H](O)[C@@H]5O)[C@@H](O)[C@H](O[C@H]5O[C@H](CO)[C@@H](O)[C@H](O)[C@@H]5O[C@H]5O[C@H](CO)[C@@H](O)[C@H](O)[C@@H]5O)[C@@H]4O)[C@@H](O)[C@H](O[C@H]4O[C@H](CO)[C@@H](O)[C@H](O)[C@@H]4O[C@H]4O[C@H](CO)[C@@H](O)[C@H](O)[C@@H]4O[C@H]4O[C@H](CO)[C@@H](O)[C@H](O[C@H]5O[C@H](CO)[C@@H](O)[C@H](O)[C@H]5O)[C@@H]4O)[C@@H]3O)[C@H](O)[C@H]2NC(C)=O)[C@H](O)[C@H]1NC(C)=O)C([*])=O
- H2O (WATER; mnx:WATER), H2O, charge 0, SMILES [H]O[H]
- alpha-D-glucosyl-(1->3)-alpha-D-mannose (MNXM18104; metacycM:CPD-13557), C12H22O11, charge 0, SMILES OC[C@H]1O[C@H](O[C@@H]2[C@H](O)[C@@H](O)O[C@H](CO)[C@H]2O)[C@H](O)[C@@H](O)[C@@H]1O
- Glc-Man8-GlcNAcs (MNXM525890; seedM:cpd27152), C63H104N2O52*, charge -1, SMILES [*]OC1OC(CO)C(OC2O[C@H](CO)C(O[C@@H]3O[C@H](CO[C@H]4O[C@H](CO[C@H]5O[C@H](CO)[C@@H](O)[C@H](O)[C@@H]5O[C@H]5O[C@H](CO)[C@@H](O)[C@H](O)[C@@H]5O)[C@@H](O)[C@H](O[C@H]5O[C@H](CO)[C@@H](O)[C@H](O)[C@@H]5O[C@H]5O[C@H](CO)[C@@H](O)[C@H](O)[C@@H]5O)[C@@H]4O)[C@@H](O)[C@H](O[C@H]4O[C@H](CO)[C@@H](O)[C@H](O)C4O[C@H]4O[C@H](CO)[C@@H](O)C(O)C4O)[C@@H]3O)[C@H](O)[C@H]2NC(C)=O)[C@H](O)[C@H]1NC(=O)[O-]
EC numbers: 3.2.1.130 (glycoprotein endo-alpha-1,2-mannosidase)

The same reaction in each source database:
- ModelSEED rxn17910 (glycoprotein endo-alpha-1,2-mannosidase; 3.2.1.130-RXN.c; endo-alpha-D-mannosidase; endo-alpha-mannosidase; endomannosidase; glucosyl mannosidase; glucosylmannosidase; glycoprotein glucosylmannohydrolase): H2O + Glc-Man9-GlcNAcs = Glcalpha1-3Man + Glc-Man8-GlcNAcs
